Ortholog: competence protein ComGD
KEGG ortholog K02246
Symbol: comGD

Functional classification:
KEGG Orthology (KO) > Brite Hierarchies > Protein families: signaling and cellular processes > Secretion system
Secretion system > Type II secretion system > Competence-related DNA transformation transporter (DNA-T) core components

Genes in model organisms:
Bacillus subtilis subsp. subtilis 168: comGD

Cross-references:
COG: COG2165

References:
Albano M et al. Nucleotide sequence and genetic organization of the Bacillus subtilis comG operon. J Bacteriol 171:5386-404 (1989) PMID:2507524
Chung YS and Dubnau D. All seven comG open reading frames are required for DNA binding during transformation of competent Bacillus subtilis. J Bacteriol 180:41-5 (1998) PMID:9422590
